Causal activity model. Organism: Drosophila melanogaster.

1. carnitine O-palmitoyltransferase activity, enabled by whd [PMID 20061394]
   (R)-carnitine (located in cytosol) + palmitoyl-CoA(4-) (located in cytosol) => O-palmitoyl-L-carnitine (located in mitochondrial intermembrane space) [PMID 20061394]
   occurs in: mitochondrial outer membrane [GO_REF:0000024]
   part of: carnitine shuttle [PMID 31160709]
2. carnitine O-palmitoyltransferase activity, enabled by CPT2 [GO_REF:0000024]
   O-palmitoyl-L-carnitine (located in mitochondrial matrix) => palmitoyl-CoA(4-) (located in mitochondrial matrix) + (R)-carnitine (located in mitochondrial matrix) [GO_REF:0000024]
   occurs in: mitochondrial inner membrane [GO_REF:0000024]
   part of: carnitine shuttle [PMID 25588812]
3. O-acyl-L-carnitine transmembrane transporter activity, enabled by colt [GO_REF:0000024]
   O-palmitoyl-L-carnitine (located in mitochondrial intermembrane space) + (R)-carnitine (located in mitochondrial matrix) => O-palmitoyl-L-carnitine (located in mitochondrial matrix) + (R)-carnitine (located in cytosol) [GO_REF:0000024]
   occurs in: mitochondrial inner membrane [GO_REF:0000024]
   part of: carnitine transmembrane transport (part of carnitine shuttle) [GO_REF:0000024]

Gene products: CPT2, colt, whd

Model: Carnitine shuttle (Dmel)
Use for a wide range of long chain fatty acyl-CoA. The model as an example uses palmitoyl-CoA